# dihydrosanguinarine:oxygen oxidoreductase
KEGG reaction R04703

Equation:
Dihydrosanguinarine + Oxygen + H+ <=> Sanguinarine + Hydrogen peroxide

Compounds:
* Oxygen (C00007, O2)
* Hydrogen peroxide (C00027, H2O2)
* H+ (C00080, H)
* Dihydrosanguinarine (C05191, C20H15NO4)
* Sanguinarine (C06162, C20H14NO4)

Substrate-product pairs:
* Dihydrosanguinarine / Sanguinarine (RC01204)
* Oxygen / Hydrogen peroxide (RC02755)

Pathways:
* Isoquinoline alkaloid biosynthesis (map00950)
* Metabolic pathways (map01100)
* Biosynthesis of secondary metabolites (map01110)

Modules:
* Sanguinarine biosynthesis, (S)-reticuline => sanguinarine (M00945)

Enzymes:
* tetrahydroberberine oxidase (EC 1.3.3.8)
* dihydrobenzophenanthridine oxidase (EC 1.5.3.12)

Orthologs:
* tetrahydroprotoberberine oxidase / dihydrobenzophenanthridine oxidase (STOX, DBOX, K22089)

Cross-references:
* RHEA: 16624
